Kinetic measurements of one enzymatic reaction
Trichoderma reesei: L-arabinitol 4-dehydrogenase (EC 1.1.1.12), lad1 (Q96V44). Source: The metabolic role and evolution of L-arabinitol 4-dehydrogenase of Hypocrea jecorina (PMID 15128296).
  forward direction; rate law Michaelis-Menten; recombinant; pH 8.6, 25 °C; Km(D-Talitol) 0.025 ± 0.003 M, Vmax 1.46e-07 ± 7e-09 mol s^-1 g^-1, concentration(NAD+) 0.00025 M, kcat 0.5849 ± 0.0289 s^-1, kcat/Km(D-Talitol) 24.25 ± 3.65 M^-1 s^-1, concentration(D-Talitol) 0.01 to 0.1 M
  reverse direction; rate law Michaelis-Menten; recombinant; pH 7, 25 °C; concentration(D-Arabino-3-hexulose) 0.01 to 0.1 M, Vmax 9.69e-07 ± 4.7e-08 mol s^-1 g^-1, concentration(NADH) 0.0002 M, kcat/Km(D-Arabino-3-hexulose) 8.68 ± 0.88 M^-1 s^-1, kcat 5.009 ± 0.2418 s^-1, Km(D-Arabino-3-hexulose) 0.58 ± 0.031 M

Reaction: NAD+ + D-Talitol <-> NADH + H+ + D-Arabino-3-hexulose (SABIO-RK)